Members of one enzyme class:

- aryldialkylphosphatase. An aryl dialkyl phosphate + H2O = dialkyl phosphate + an aryl alcohol
- Transferred entry: 3.8.2.2 (diisopropyl-fluorophosphatase)

These make up enzyme class EC 3.1.8.-: Hydrolases > Acting on ester bonds > Phosphoric triester hydrolases.
